Irdabisant (USAN)
KEGG drug D10128

## Properties
Formula: C18H23N3O2
Exact mass: 313.1790
Mol weight: 313.39

## Efficacy
Nootropic, H3 receptor inverse agonist/antagonist

## Targets
HRH3

## Pathways of the targets
Neuroactive ligand-receptor interaction (hsa04080)

## Classification
Target-based classification of drugs > G Protein-coupled receptors > Rhodopsin family > Histamine > HRH3

## Comment
Treatment of cognitive and sleep wake disorders
Chemical structure group: DG01330

## Cross-references
CAS: 1005402-19-6
PubChem: 135626846
ChEBI: 177564
LigandBox: D10128
